# Alprostadil
KEGG compound C04741
Also called: Prostaglandin E1; (13E)-(15S)-11alpha,15-Dihydroxy-9-oxoprost-13-enoate; PGE1

[Properties]
Formula: C20H34O5
Exact mass: 354.2406
Mol weight: 354.48

[Reactions]
Alprostadil + NADP+ <=> (13E)-11alpha-Hydroxy-9,15-dioxoprost-13-enoate + NADPH + H+ (R04552, EC 1.1.1.197)

[Classification]
Compounds with biological roles > Lipids > Eicosanoids > Prostaglandins
Lipids > FA  Fatty acyls > FA03 Eicosanoids > FA0301 Prostaglandins

[Comment]
Same as: D00180

[Cross-references]
CAS: 745-65-3
PubChem: 7312
LIPIDMAPS: LMFA03010134
PDB-CCD: XPG[PDBj]
NIKKAJI: J3.319G
